MNXR175506: 1-haloalkane halidohydrolase

Reaction: Halides (MNXM526184) + Primary-Alcohols (MNXM680779) = 1-Haloalkanes (MNXM728273) + H2O (WATER)
Not balanced or not checked.
EC numbers: 3.8.1.5 (haloalkane dehalogenase)

The same reaction in each source database:
- ModelSEED rxn19882 (1-haloalkane halidohydrolase; 1-chlorohexane halidohydrolase; 1-haloalkane dehalogenase; HALOALKANE-DEHALOGENASE-RXN.c; haloalkane dehalogenase): H2O + 1-Haloalkanes = Halides + Primary-Alcohols
